calcium silicate
Rattus norvegicus, Comparative Toxicogenomics Database, MeSH C031293

Calcium silicate results in increased expression of protein:
- Ccl2, Ccl3 (PMID 16601788)

Calcium silicate results in increased activity of protein:
- Gsr (PMID 16601788)

Calcium silicate results in decreased activity of protein:
- Sod1 (PMID 16601788)

Effects on cell and tissue processes:
- calcium silicate affects alkaline phosphatase activity, in Alveolar Epithelial Cells, Cells, Cultured (PMID 16601788)
- calcium silicate results in decreased alkaline phosphatase activity, in Pulmonary Alveoli, Macrophages, Cells, Cultured (PMID 16601788)
- calcium silicate results in increased glutathione peroxidase activity, in Pulmonary Alveoli, Macrophages, Cells, Cultured (PMID 16601788)
